Caption: Synthesis of Targets 1-3 via Aromatic Ether Substitution Pathway
Paper: Investigation into
the Synthesis of Several TATB-Inspired
Energetic Materials. Meghan C. Benda, et al. ACS Omega. 2025 Jun 18;10(25). PMC12223880, F3
Pathway figure: Synthesis of Targets 1-3 via Aromatic Ether Substitution Pathway
